methylhalides biosynthesis (plants)

Organisms with evidence: Arabidopsis thaliana col, Batis maritima, Brassica oleracea, Endocladia muricata, Pavlova pinguis, Phaeodactylum tricornutum, Raphanus sativus
Source: MetaCyc

Steps:
1. S-adenosyl-L-methionine + chloride => S-adenosyl-L-homocysteine + methyl chloride (EC 2.1.1.165; RXN-11267)
   enzyme: S-adenosyl-L-methionine:halide/bisulfide methyltransferase, gene not recorded
   enzyme: methyl chloride transferase [Batis maritima], encoded by BMCT (Q9ZSZ7)
   enzyme: S-adenosylmethionine: halide ion methyltransferase [Raphanus sativus], encoded by hmt (C6L2E7)
2. S-adenosyl-L-methionine + iodide => S-adenosyl-L-homocysteine + methyl iodide (EC 2.1.1.165; RXN-11241)
   enzyme: S-adenosylmethionine: halide ion methyltransferase [Raphanus sativus], encoded by hmt (C6L2E7)
   enzyme: methyl iodide transferase [Batis maritima], encoded by BMCT (Q9ZSZ7)
   enzyme: halide ion methyltransferase, gene not recorded
3. S-adenosyl-L-methionine + bromide => S-adenosyl-L-homocysteine + methyl bromide (EC 2.1.1.165; RXN-11268)
   enzyme: S-adenosylmethionine: halide ion methyltransferase [Raphanus sativus], encoded by hmt (C6L2E7)
   enzyme: methyl bromide transferase [Batis maritima], encoded by BMCT (Q9ZSZ7)
   follows step 1

Genes (2): BMCT, hmt

Identifier: PWY-6730
Synonyms: biogenesis of methylhalides (plants)
Pathway class: Other Biosynthesis
Expected taxonomic range: cellular organisms; Viridiplantae
References: PMID 7721844, 10508052, 19723322, 11791711, 2371563

Summary:
In recent years the destruction of the ozone layer due to the action of halogen radicals and its negative effects on earth has occupied scientific and popular imagination. Methyl halides from biogenic emissions are the main transporters of halogen radicals from the atmosphere to stratosphere. Of the halides, methyl chloride is the most abundant and is released from specific fungi and plants and by the burning of biomass. methyl bromide, which was extensively used as a soil fumigant and is known to strongly deplete stratospheric ozone, has been prohibited in recent times, but is produced by some marine organisms. methyl iodide has lesser half life that methyl chloride and methyl bromide but is known to affect the formation of marine aerosol formation and cloud condensation nuclei [PMID 10508052].

The anthropogenic, marine and terrestrial biogenic sources of halides are known [PMID 11791711, 10508052], but the mechanisms of biosynthesis are poorly understood. The enzymes involved are halide ion methyltransferase (HMT) and halide/thiol methyltransferase (HTMT). Several flowering plant families are involved in the formation of methyl halides [PMID 2371563, 7721844].
